3-hydroxy-C20-CoA (cpd16772) in ModelSEED biochemistry

Formed in:
- NADPH + H+ + 3-keto-C20-CoA <=> NADP + 3-hydroxy-C20-CoA (rxn13002)
Consumed in:
- 3-hydroxy-C20-CoA <=> trans-2-C20-CoA (rxn13166)